Organism: Homo sapiens

Receptors in cell-cell communication lists:
- CD300E (CMRF35-like molecule 2): listed by Cellinker (via LIANA)
- LY9 (T-lymphocyte surface antigen Ly-9): listed by Cellinker (via LIANA)
- NEGR1 (Neuronal growth regulator 1): listed by Cellinker (via LIANA)
- NTM (Neurotrimin): listed by Cellinker (via LIANA)

Ligand: TNFRSF17
Protein name: Tumor necrosis factor receptor superfamily member 17